Type: synthetic organic

Targets:
fms related receptor tyrosine kinase 3 [FLT3] (inhibitor, inhibition; pIC50 8.2; human; PMID 22864397)
KIT proto-oncogene, receptor tyrosine kinase [KIT] (inhibitor, inhibition; pIC50 7.5; human; PMID 22864397)

Ligand: AKN-028